A KEGG ortholog group

## Functional classification
* KEGG Orthology (KO) > Brite Hierarchies > Protein families: signaling and cellular processes > Lectins
* Lectins > S-type lectins (Galectins)

Name of this ortholog: galectin-5
KEGG ortholog K17522
Symbol: LGALS5

## Genes in model organisms
* Rattus norvegicus (rat): Lgals5

## References
* Vasta GR. Galectins as pattern recognition receptors: structure, function, and evolution. Adv Exp Med Biol 946:21-36 (2012) PMID:21948360
